Drug: Krypton Kr 81m (USP)
KEGG drug D04656
Also called: Krypton (81mKr); MPI krypton 81m gas generator (TN)

Properties
* Formula: Kr
* Exact mass: 80.9166
* Mol weight: 83.80

Efficacy
* Diagnostic aid, Radioactive agent

Classification
* Anatomical Therapeutic Chemical (ATC) classification > V VARIOUS > V09 DIAGNOSTIC RADIOPHARMACEUTICALS > V09E RESPIRATORY SYSTEM > V09EX Other respiratory system diagnostic radiopharmaceuticals > V09EX01 Krypton (81mKr) gas
* Therapeutic category of drugs in Japan > 4  Agents affecting cellular function > 43  Radioactive drugs > 430  Radioactive drugs > 4300  Radioactive drugs

Comment
* Therapeutic category: 4300
* ATC code: V09EX01
* Product: D04656<JP>

Cross-references
* CAS: 15678-91-8
* PubChem: 47206499
